Pigz, phosphatidylinositol glycan anchor biosynthesis, class Z (Mus musculus)

Lipid-related gene in the LIPID MAPS Proteome Database (LMP004768). Gene ID 239827. UniProt Q8BTP0.

Synonyms: F630022B06Rik
Alternate names: GPI mannosyltransferase 4; PIG-Z; GPI-MT-IV; GPI mannosyltransferase IV; phosphatidylinositol glycan, class Z; phosphatidylinositol-glycan biosynthesis class Z protein
Map Location: 16 B2 16
EC Number: 2.4.1.-
Function: Mannosyltransferase involved in glycosylphosphatidylinositol-anchor biosynthesis. Transfers a fourth mannose to some trimannosyl-GPIs during GPI precursor assembly. The presence of a fourth mannose in GPI is facultative and only scarcely detected, suggesting that it only exists in some tissues (By similarity). {ECO:0000250}.
Pathway: Glycolipid biosynthesis; glycosylphosphatidylinositol- anchor biosynthesis.
Similarity: Belongs to the glycosyltransferase 22 family. PIGZ subfamily. {ECO:0000305}.
Subcellular Location: Endoplasmic reticulum membrane {ECO:0000250}; Multi-pass membrane protein {ECO:0000250}.
KEGG pathways: Glycosylphosphatidylinositol(GPI)-anchor biosynthesis
GO function: alpha-1,2-mannosyltransferase activity (IEA)
GO process: GPI anchor biosynthetic process (IEA)
GO component: endoplasmic reticulum (IEA); integral component of membrane (IEA)
Domains: GPI mannosyltransferase